PSMD11 (proteasome (prosome, macropain) 26S subunit, non-ATPase, 11)
Signalling relations curated in SPIKE. Organism: Homo sapiens.

- Member of: 26S proteosome (complex)
- Interacts with: TLE1 (IP) [PMID 16169070]; NFKB2 (Y2H) [PMID 14743216, 17145710]; HAP1 (IP) [PMID 16169070, 16713569]; TUBB2A (IP) [PMID 16169070]; TP53 (IP) [PMID 16169070, 16713569]; TRAF6 (Y2H) [PMID 14743216, 17145710]; IGSF21 (Y2H) [PMID 16169070, 17145710]; EEF1G (IP) [PMID 16169070]; CRMP1 (IP) [PMID 16169070]; COPS6 (IP) [PMID 16169070]; PAAF1 (Y2H) [PMID 17145710, 17353931]; PSMD6 (Y2H) [PMID 17145710, 17353931]; PSMC4 (Y2H) [PMID 17145710, 17353931]; SETDB1 (IP) [PMID 16169070]; SUMO2 (Y2H) [PMID 17145710]; UNC119 (IP) [PMID 16169070]; CCSER2 (Y2H) [PMID 16169070, 17145710]; PSMD4 (IP) [PMID 16990800]; PSMD13 (IP) [PMID 17353931]; PTN (IP) [PMID 16169070, 16713569]; RIF1 (Y2H) [PMID 17145710]; PTPRK (IP) [PMID 16169070]; MED31 (IP) [PMID 16169070]; CCR5 (Y2H) [PMID 17145710]; SMAD1 (Y2H) [PMID 15231748]
- Interacts with: SMAD5 (Y2H) [PMID 15231748]; SMAD4 (Y2H) [PMID 15231748]; SMAD2 (Y2H) [PMID 15231748]; SMAD3 (Y2H) [PMID 15231748]; BRD7 (IP) [PMID 16169070]; LRIF1 (Y2H) [PMID 16169070]; EEF1A1 (IP) [PMID 16169070]; PSMD10 (Y2H) [PMID 17145710, 17353931]; CCDC90B (Y2H) [PMID 16169070]; GDF9 (IP) [PMID 16169070]; ZBTB16 (IP) [PMID 16169070]; ZHX1 (IP) [PMID 16169070, 16713569]; GAPDH (IP) [PMID 16169070, 16713569]; RUNX1T1 (Y2H) [PMID 17145710]